An enzyme

[Reaction]
* Endonucleolytic cleavage to 5'-phosphomononucleotide and 5'-phosphooligonucleotide end-products

This enzyme is Serratia marcescens nuclease.
EC 3.1.30.2
Class: Hydrolases > Acting on ester bonds > Endoribonucleases that are active with either ribo- or deoxyribonucleic acids and produce 5'-phosphomonoesters
Also called: endonuclease (Serratia marcescens); barley nuclease; plant nuclease I; nucleate endonuclease

[Comment]
* Hydrolyses double- or single-stranded substrate.

[History]
* EC 3.1.30.2 created 1965 as EC 3.1.4.9, transferred 1978 to EC 3.1.30.2, modified 1981

[References]
* Mikulski AJ and Laskowski M Sr. Mung bean nuclease I. 3. Purification procedure and (3') omega monophosphatase activity. J Biol Chem 245:5026-31 (1970) PMID:4319109
* Stevens A and Hilmoe RJ. Studies on a nuclease from Azotobacter agilis. I. Isolation and mode of action. J Biol Chem 235:3016-3022 (1960)
* Stevens A and Hilmoe RJ. Studies on a nuclease from Azotobacter agilis. II. Hydrolysis of ribonucleic and deoxyribonucleic acids. J Biol Chem 235:3023-3027 (1960)
* Wechter WJ et al. Gradation of specificity with regard to sugar among nucleases. Biochem Biophys Res Commun 30:318-22 (1968) PMID:4296679
